Caption: Metabolic pathway of mechanism of action of methotrexate. 5-CH3-THF: 5-methyl-tetrahydrofolate; 5,10-CH2-THF: 5,10-methylenetetrahydrofolate; DHFR: dihydrofolate reductase; dTMP: deoxythymidine monophosphate; dUMP: deoxyuridine monophosphate
Paper: Systemic immunosuppressive therapies for uveitis in developing countries. Hitesh Agrawal, et al. Indian J Ophthalmol. 2020 Sep;68(9):1852-1862. PMC7690522, F2
Pathway figure: Metabolic pathway of mechanism of action of methotrexate
